Curated chemical-gene interactions, Comparative Toxicogenomics Database
Organism: Rattus norvegicus

Effects on cell and tissue processes:
- Amiodarone inhibits the reaction [the compound metabolite results in increased cell population proliferation], in Pituitary Gland, Cell Line, Tumor (PMID 35089383)
- the compound metabolite results in increased cell population proliferation, in Pituitary Gland, Cell Line, Tumor (PMID 35089383)
- Triiodothyronine promotes the reaction [the compound metabolite results in increased cell population proliferation], in Pituitary Gland, Cell Line, Tumor (PMID 35089383)

Compound: tri-(2-ethylhexyl)trimellitate (MeSH C036101)
